A mathematical model

Compartments: cell_cytoplasm (size 1); extracellular (size 100); cell_periplasm (size 0.25)

Species
- ACCOA [cell_cytoplasm]: initial 0.142215
- ACO [cell_cytoplasm]: initial 0.0460024
- ACP [cell_cytoplasm]: initial 0.0282547
- AKG [cell_cytoplasm]: initial 0.309617
- BPG [cell_cytoplasm]: initial 0.367267
- CIT [cell_cytoplasm]: initial 0.126446
- DAP [cell_cytoplasm]: initial 0.515699
- E4P [cell_cytoplasm]: initial 0.0519798
- F6P [cell_cytoplasm]: initial 0.00910774
- FDP [cell_cytoplasm]: initial 0.371357
- FUM [cell_cytoplasm]: initial 0.337774
- G6P [cell_cytoplasm]: initial 0.025083
- GAP [cell_cytoplasm]: initial 0.136702
- GL6P [cell_cytoplasm]: initial 7.95791e-05
- GLX [cell_cytoplasm]: initial 0.00719817
- ICIT [cell_cytoplasm]: initial 0.153181
- KDPG [cell_cytoplasm]: initial 0.086429
- MAL [cell_cytoplasm]: initial 1.65463
- NAD [cell_cytoplasm]: initial 1.284
- NADH [cell_cytoplasm]: initial 0.286002
- NADP [cell_cytoplasm]: initial 0.109012
- NADPH [cell_cytoplasm]: initial 0.147988
- OAA [cell_cytoplasm]: initial 0.0900322
- PEP [cell_cytoplasm]: initial 1.5475
- PGA2 [cell_cytoplasm]: initial 0.602022
- PGA3 [cell_cytoplasm]: initial 1.11573
- PGN [cell_cytoplasm]: initial 0.00332268
- PYR [cell_cytoplasm]: initial 0.312828
- Q [cell_cytoplasm]: initial 0.227766
- QH2 [cell_cytoplasm]: initial 0.772234
- R5P [cell_cytoplasm]: initial 0.0105685
- RU5P [cell_cytoplasm]: initial 0.032111
- S7P [cell_cytoplasm]: initial 0.00122218
- SUC [cell_cytoplasm]: initial 0.201471
- SUCCOA [cell_cytoplasm]: initial 0.0670577
- X5P [cell_cytoplasm]: initial 0.0481432
- ei [cell_cytoplasm]: initial 0.000429669
- eiP [cell_cytoplasm]: initial 0.00628551
- eiia [cell_cytoplasm]: initial 0.00104019
- eiiaP [cell_cytoplasm]: initial 0.49373
- eiicb [cell_cytoplasm]: initial 2.98409e-07
- eiicbP [cell_cytoplasm]: initial 0.000389514
- hpr [cell_cytoplasm]: initial 1.48398e-05
- hprP [cell_cytoplasm]: initial 0.00542718
- icd [cell_cytoplasm]: initial 0.000459208
- icdP [cell_cytoplasm]: initial 0.0515408
- tal [cell_cytoplasm]: initial 0.0373757
- talC3 [cell_cytoplasm]: initial 0.0226243
- tkt [cell_cytoplasm]: initial 0.0517956
- tktC2 [cell_cytoplasm]: initial 0.0182044
- ADP [cell_cytoplasm]: initial 0.202715
- AMP [cell_cytoplasm]: initial 0.0398887
- ATP [cell_cytoplasm]: initial 2.99455
- CAMP [cell_cytoplasm]: initial 1.04275
- COA [cell_cytoplasm]: initial 0.5; fixed
- HCO3 [cell_cytoplasm]: initial 1.4; fixed
- P [cell_cytoplasm]: initial 19.1535
- MG [cell_cytoplasm]: initial 1; fixed
- MgADP [cell_cytoplasm]: initial 0.0889994; fixed
- MgATP [cell_cytoplasm]: initial 2.76055; fixed
- MgFDP [cell_cytoplasm]: initial 0.0545311; fixed
- ASP [cell_cytoplasm]: initial 2.53827e-05
- CYS [cell_cytoplasm]: initial 0.085; fixed
- MN [cell_cytoplasm]: initial 0.3; fixed
- Hin [cell_cytoplasm]: initial 3.16228e-05; fixed
- H2O [cell_cytoplasm]: initial 1; fixed
- O2 [cell_cytoplasm]: initial 0.21; fixed
- FAD [cell_cytoplasm]: initial 0.174009
- FADH2 [cell_cytoplasm]: initial 0.825991
- ACE [cell_cytoplasm]: symbol ACEx; initial 0.000100747
- GLCx [extracellular]: initial 4.51791e-19
- Px [extracellular]: initial 10; fixed
- ACEx [extracellular]: symbol ACEx_0; initial 0.000100635
- Hout [cell_periplasm]: initial 6.01603e-05
- GLCp [cell_periplasm]: initial 4.51916e-19
- Pp [cell_periplasm]: initial 9.96684
- ACEp [cell_periplasm]: initial 0.000100691
- G3P [cell_cytoplasm]: initial 1
- GLY [cell_cytoplasm]: initial 1
- MCOA [cell_cytoplasm]: initial 1
- LGLU [cell_cytoplasm]: initial 1
- BA [cell_cytoplasm]: initial 1
- MCOAp [cell_periplasm]: initial 0
- MCOAx [extracellular]: initial 0
- BAp [cell_periplasm]: initial 0
- BAx [extracellular]: initial 0
- GLYp [cell_periplasm]: initial 0
- GLYx [extracellular]: initial 217
- DAH [cell_cytoplasm]: initial 1

Reactions
1. PGI: G6P [cell_cytoplasm] <=> F6P [cell_cytoplasm]
   modifiers: PEP [cell_cytoplasm] (lowers the rate), PGN [cell_cytoplasm] (lowers the rate)
   rate = cell * Function_for_PGI(F6P, G6P, Keq, KmF6P, KmG6P, KmPEP, PEP, Vmax, PGN, KmPGN)
   with Keq = 0.36, KmF6P = 0.147, KmG6P = 0.28, KmPEP = 1.999, Vmax = 2.32456, KmPGN = 0.515958
2. PFK: ATP [cell_cytoplasm] + F6P [cell_cytoplasm] <=> ADP [cell_cytoplasm] + FDP [cell_cytoplasm]
   modifiers: PEP [cell_cytoplasm] (lowers the rate), MgADP [cell_cytoplasm] (raises the rate), MgATP [cell_cytoplasm]
   rate = cell * Function_for_PFK(ATP, F6P, FDP, KefrADP, KefrPEP, KeftADP, KeftPEP, Keq, KirADP, KirATP, KirF6P, KirFDP, KitADP, KitATP, KitF6P, KitFDP, KmrADP, KmrATPMg, KmrF6P, KmrFDP, KmtADP, KmtATPMg, KmtF6P, KmtFDP, L0, MgADP, MgATP, PEP, Vmax, Wr, Wt, n)
   with KefrADP = 0.0735264, KefrPEP = 19.98, KeftADP = 9.009, KeftPEP = 0.26026, Keq = 1998, KirADP = 54.945, KirATP = 2.4975e-05, KirF6P = 1.84615, KirFDP = 0.045954, KitADP = 80.08, KitATP = 0.014014, KitF6P = 0.00856856, KitFDP = 50.5505, KmrADP = 0.690009, KmrATPMg = 8.12187e-05, KmrF6P = 2.05205e-05, KmrFDP = 10.01, KmtADP = 2.002, KmtATPMg = 3.34334, KmtF6P = 32.967, KmtFDP = 9.99, L0 = 14.0851, Vmax = 0.185253, Wr = 0.0237041, Wt = 0.146735, n = 4
3. FBA: FDP [cell_cytoplasm] <=> DAP [cell_cytoplasm] + GAP [cell_cytoplasm]
   modifier: PEP [cell_cytoplasm] (lowers the rate)
   rate = cell * Function_for_FBA(DAP, FDP, GAP, Keq, KmDAP, KmFDP, KmGAP, KmPEP, PEP, Vmax)
   with Keq = 0.18981, KmDAP = 0.13001, KmFDP = 0.12012, KmGAP = 0.13001, KmPEP = 0.5, Vmax = 21.6978
4. TPI: DAP [cell_cytoplasm] <=> GAP [cell_cytoplasm]
   rate = cell * Function_for_TPI(DAP, GAP, Keq, KmDAP, KmGAP, Vmax)
   with Keq = 0.270203, KmDAP = 0.01, KmGAP = 1.89301, Vmax = 24.1843
5. GDH: GAP [cell_cytoplasm] + NAD [cell_cytoplasm] + P [cell_cytoplasm] <=> BPG [cell_cytoplasm] + NADH [cell_cytoplasm]
   rate = cell * Function_for_GDH(BPG, GAP, Keq, KmBPG, KmGAP, KmNAD, KmNADH, KmP, NAD, NADH, P, Vmax)
   with Keq = 20, KmBPG = 0.2, KmGAP = 2.47265, KmNAD = 0.0110454, KmNADH = 3.69797, KmP = 0.017, Vmax = 8.66573
6. PGK: ADP [cell_cytoplasm] + BPG [cell_cytoplasm] <=> ATP [cell_cytoplasm] + PGA3 [cell_cytoplasm]
   modifiers: MgADP [cell_cytoplasm] (raises the rate), MgATP [cell_cytoplasm] (lowers the rate)
   rate = cell * Function_for_PGK(BPG, Keq, KmADPMg, KmATPMg, KmBPG, KmPGA3, MgADP, MgATP, PGA3, Vmax)
   with Keq = 99.9925, KmADPMg = 0.085416, KmATPMg = 3.47737, KmBPG = 0.0113296, KmPGA3 = 2.45722, Vmax = 16.1089
7. GPM: PGA3 [cell_cytoplasm] <=> PGA2 [cell_cytoplasm]
   rate = cell * Function_for_GPM(Keq, KmPGA2, KmPGA3, PGA2, PGA3, Vmax)
   with Keq = 0.565818, KmPGA2 = 1.9153, KmPGA3 = 0.115, Vmax = 10.9934
8. ENO: PGA2 [cell_cytoplasm] <=> PEP [cell_cytoplasm]
   rate = cell * Function_for_ENO(Keq, KmPEP, KmPGA2, PEP, PGA2, Vmax)
   with Keq = 3, KmPEP = 0.1, KmPGA2 = 0.1, Vmax = 11.7189
9. PYK: ADP [cell_cytoplasm] + PEP [cell_cytoplasm] => ATP [cell_cytoplasm] + PYR [cell_cytoplasm]
   modifiers: FDP [cell_cytoplasm] (raises the rate), G6P [cell_cytoplasm] (raises the rate), GL6P [cell_cytoplasm] (raises the rate), MgADP [cell_cytoplasm], MgATP [cell_cytoplasm] (lowers the rate), R5P [cell_cytoplasm] (raises the rate), RU5P [cell_cytoplasm] (raises the rate), S7P [cell_cytoplasm] (raises the rate), SUCCOA [cell_cytoplasm] (lowers the rate), X5P [cell_cytoplasm] (raises the rate)
   rate = cell * Function_for_PYK(ADP, FDP, G6P, GL6P, KefrFDP, KefrG6P, KefrGL6P, KefrR5P, KefrRU5P, KefrS7P, KefrX5P, KeftATP, KeftSUCCOA, KirADP, KirATP, KirPEP, KirPYR, KirPyrATP, KitADP, KitATP, KitPEP, KitPYR, KitPyrATP, KmrADPMg, KmrPEP, KmtADPMg, KmtPEP, L0, MgADP, MgATP, PEP, PYR, R5P, RU5P, S7P, SUCCOA, Vmax, X5P, n)
   with KefrFDP = 0.449149, KefrG6P = 0.158746, KefrGL6P = 0.150482, KefrR5P = 9.33254, KefrRU5P = 1.53591, KefrS7P = 0.0785955, KefrX5P = 0.677374, KeftATP = 3.69117, KeftSUCCOA = 8.26406, KirADP = 0.517585, KirATP = 96.0333, KirPEP = 0.181056, KirPYR = 15.1403, KirPyrATP = 230.781, KitADP = 0.224911, KitATP = 0.039564, KitPEP = 0.465672, KitPYR = 0.2499, KitPyrATP = 11.3691, KmrADPMg = 0.326144, KmrPEP = 5.56368e-07, KmtADPMg = 0.054678, KmtPEP = 0.11475, L0 = 50.4818, Vmax = 0.74716, n = 4
10. ZWF: G6P [cell_cytoplasm] + NADP [cell_cytoplasm] <=> GL6P [cell_cytoplasm] + NADPH [cell_cytoplasm]
   rate = cell * Function_for_ZWF(G6P, GL6P, KdG6P, KdGL6P, Keq, KmG6P, KmGL6P, KmNADP, KmNADPH, NADP, NADPH, Vmax)
   with KdG6P = 0.192, KdGL6P = 0.02, Keq = 6e+10, KmG6P = 0.118525, KmGL6P = 0.328629, KmNADP = 0.0274, KmNADPH = 0.0168, Vmax = 0.2658
11. PGL: GL6P [cell_cytoplasm] <=> PGN [cell_cytoplasm]
   modifier: G6P [cell_cytoplasm] (lowers the rate)
   rate = cell * Function_for_PGL(G6P, GL6P, Keq, KiG6P, KmGL6P, KmPGN, PGN, Vmax)
   with Keq = 42.7572, KiG6P = 2.0001, KmGL6P = 0.022977, KmPGN = 9.99, Vmax = 11.5967
12. GND: NADP [cell_cytoplasm] + PGN [cell_cytoplasm] <=> NADPH [cell_cytoplasm] + RU5P [cell_cytoplasm] + HCO3 [cell_cytoplasm]
   modifiers: ATP [cell_cytoplasm] (lowers the rate), FDP [cell_cytoplasm] (lowers the rate)
   rate = cell * Function_for_GND(ATP, FDP, HCO3, KdHCO3, KdHCO3NADPH, KdNADP, KdNADPH, KdRu5P, KefATP, KefFbP, KefNADPATP, KefNADPFbP, Keq, KmHCO3, KmNADP, KmNADPH, KmPGN, KmRU5P, NADP, NADPH, PGN, RU5P, Vmax)
   with KdHCO3 = 58.8951, KdHCO3NADPH = 9.7257, KdNADP = 0.116989, KdNADPH = 0.00340034, KdRu5P = 0.0440044, KefATP = 0.0650065, KefFbP = 0.0129987, KefNADPATP = 0.139986, KefNADPFbP = 0.00519948, Keq = 49.962, KmHCO3 = 6.41899, KmNADP = 0.049, KmNADPH = 68.3828, KmPGN = 0.093, KmRU5P = 45.1977, Vmax = 4.08105
13. RPE: RU5P [cell_cytoplasm] <=> X5P [cell_cytoplasm]
   rate = cell * Function_for_RPE(Keq, KmRU5P, KmX5P, RU5P, Vmax, X5P)
   with Keq = 1.5015, KmRU5P = 0.872522, KmX5P = 0.893607, Vmax = 6.00103
14. RPI: RU5P [cell_cytoplasm] <=> R5P [cell_cytoplasm]
   modifier: E4P [cell_cytoplasm] (lowers the rate)
   rate = cell * Function_for_RPI(E4P, Keq, KmE4P, KmR5P, KmRU5P, R5P, RU5P, Vmax)
   with Keq = 0.330093, KmE4P = 0.67067, KmR5P = 3.09715, KmRU5P = 4.40263, Vmax = 8
15. X5P_GAP_TKT: tkt [cell_cytoplasm] + X5P [cell_cytoplasm] <=> GAP [cell_cytoplasm] + tktC2 [cell_cytoplasm]
   rate = cell * Function_for_X5P_GAP_TKT(GAP, Keq, X5P, kcat, tkt, tktC2)
   with Keq = 1.001, kcat = 40
16. F6P_E4P_TKT: E4P [cell_cytoplasm] + tktC2 [cell_cytoplasm] <=> F6P [cell_cytoplasm] + tkt [cell_cytoplasm]
   rate = cell * Function_for_F6P_E4P_TKT(E4P, F6P, Keq, kcat, tkt, tktC2)
   with Keq = 0.5005, kcat = 40.0002
17. S7P_R5P_TKT: R5P [cell_cytoplasm] + tktC2 [cell_cytoplasm] <=> S7P [cell_cytoplasm] + tkt [cell_cytoplasm]
   rate = cell * Function_for_S7P_R5P_TKT(Keq, R5P, S7P, kcat, tkt, tktC2)
   with Keq = 0.33033, kcat = 199.979
18. F6P_GAP_TAL: GAP [cell_cytoplasm] + talC3 [cell_cytoplasm] <=> F6P [cell_cytoplasm] + tal [cell_cytoplasm]
   rate = cell * Function_for_F6P_GAP_TAL(F6P, GAP, Keq, kcat, tal, talC3)
   with Keq = 0.11011, kcat = 119.992
19. S7P_E4P_TAL: S7P [cell_cytoplasm] + tal [cell_cytoplasm] <=> E4P [cell_cytoplasm] + talC3 [cell_cytoplasm]
   rate = cell * Function_for_S7P_E4P_TAL(E4P, Keq, S7P, kcat, tal, talC3)
   with Keq = 26.6266, kcat = 99.9991
20. FBP: FDP [cell_cytoplasm] => F6P [cell_cytoplasm] + P [cell_cytoplasm]
   modifiers: AMP [cell_cytoplasm] (lowers the rate), MG [cell_cytoplasm] (raises the rate), MgFDP [cell_cytoplasm] (raises the rate)
   rate = cell * Function_for_FBP(AMP, F6P, FDP, KdFDPMg, KirAMP, KirAMPFDP, KirF6P, KirF6PMg, KirFDP, KirFDPMg, KirFDPMgMg, KirP, KirPF6P, KirPF6PMg, KirPMg, KitAMP, KitAMPFDP, KitF6P, KitF6PMg, KitFDP, KitFDPMg, KitFDPMgMg, KitP, KitPF6P, KitPF6PMg, KitPMg, KmrFDP, KmrMg, KmtFDP, KmtMg, L0, MG, MgFDP, P, Vmax, n)
   with KirAMP = 0.00122122, KirAMPFDP = 0.256256, KirF6P = 1.12112, KirF6PMg = 0.384615, KirFDP = 1.35327, KirFDPMg = 0.75924, KirFDPMgMg = 0.356356, KirP = 3.16316, KirPF6P = 6.60538, KirPF6PMg = 48.4484, KirPMg = 0.856, KitAMP = 0.000255, KitAMPFDP = 690, KitF6P = 0.304, KitF6PMg = 315, KitFDP = 0.043101, KitFDPMg = 0.00642, KitFDPMgMg = 100, KitP = 0.642, KitPF6P = 0.00689, KitPF6PMg = 16.5, KitPMg = 539, KmrFDP = 0.0636141, KmrMg = 0.039039, KmtFDP = 1e-05, KmtMg = 55.055, L0 = 0.000815, Vmax = 0.215583, n = 4
21. PPC: PEP [cell_cytoplasm] + HCO3 [cell_cytoplasm] <=> OAA [cell_cytoplasm] + P [cell_cytoplasm]
   modifiers: ACCOA [cell_cytoplasm] (raises the rate), CIT [cell_cytoplasm] (lowers the rate), FDP [cell_cytoplasm] (raises the rate), FUM [cell_cytoplasm] (lowers the rate), MAL [cell_cytoplasm] (lowers the rate), SUC [cell_cytoplasm] (lowers the rate), ASP [cell_cytoplasm], CYS [cell_cytoplasm] (raises the rate)
   rate = cell * Function_for_PPC(ACCOA, ASP, CIT, CYS, FDP, FUM, HCO3, KdrOAA, KdrPEP, KdtOAA, KdtPEP, KefrACCOA, KefrASP, KefrCIT, KefrCYS, KefrFDP, KefrFDPACCOA, KefrFUM, KefrMAL, KefrSUC, KeftACCOA, KeftASP, KeftCIT, KeftCYS, KeftFDP, KeftFDPACCOA, KeftFUM, KeftMAL, KeftSUC, Keq, KmrHCO3, KmrOAA, KmrP, KmrPEP, KmtHCO3, KmtOAA, KmtP, KmtPEP, L0, MAL, OAA, P, PEP, SUC, Vmax, n)
   with KdrOAA = 4.35404, KdrPEP = 655.591, KdtOAA = 17.9127, KdtPEP = 0.0121991, KefrACCOA = 0.140029, KefrASP = 0.389183, KefrCIT = 34.4277, KefrCYS = 0.000448843, KefrFDP = 9.99126, KefrFDPACCOA = 0.0156251, KefrFUM = 2.7475, KefrMAL = 0.23002, KefrSUC = 22.9834, KeftACCOA = 1.27598, KeftASP = 27.4729, KeftCIT = 0.521945, KeftCYS = 0.977374, KeftFDP = 13.2064, KeftFDPACCOA = 47.7563, KeftFUM = 9.76119, KeftMAL = 0.737283, KeftSUC = 107.18, Keq = 149.705, KmrHCO3 = 0.00219811, KmrOAA = 13.0469, KmrP = 0.663356, KmrPEP = 3.20089, KmtHCO3 = 0.00220031, KmtOAA = 6.80995, KmtP = 0.285131, KmtPEP = 5.12497, L0 = 6.37209e-06, Vmax = 21.439, n = 4.00319
22. PCK: ATP [cell_cytoplasm] + OAA [cell_cytoplasm] <=> ADP [cell_cytoplasm] + PEP [cell_cytoplasm] + HCO3 [cell_cytoplasm]
   modifiers: MgADP [cell_cytoplasm] (lowers the rate), MgATP [cell_cytoplasm] (raises the rate)
   rate = cell * Function_for_PCK(ADP, HCO3, Keq, KmADP, KmATP, KmHCO3, KmOAA, KmPEP, MgADP, MgATP, OAA, PEP, Vmax)
   with Keq = 1.88166, KmADP = 0.04997, KmATP = 0.0600418, KmHCO3 = 2.6319, KmOAA = 0.66966, KmPEP = 0.0699833, Vmax = 8.08777
23. PPS: ATP [cell_cytoplasm] + PYR [cell_cytoplasm] <=> AMP [cell_cytoplasm] + PEP [cell_cytoplasm] + P [cell_cytoplasm]
   modifiers: ADP [cell_cytoplasm] (lowers the rate), AKG [cell_cytoplasm] (lowers the rate), OAA [cell_cytoplasm] (lowers the rate), MG [cell_cytoplasm] (raises the rate), MgADP [cell_cytoplasm] (raises the rate), MgATP [cell_cytoplasm]
   rate = cell * Function_for_PPS(ADP, AKG, AMP, ATP, KdADPMg, KdAMP, KdATPMg, KdATPMgPPS, KdMg, KdP, KdPEP, KdPYR, KefADP, KefAKG, KefATP, KefOAA, Keq, KmAMP, KmATPMg, KmP, KmPEP, KmPYR, MG, MgADP, MgATP, OAA, P, PEP, PYR, Vmax, W, alpha)
   with KdAMP = 1480, KdATPMgPPS = 0.0549, KdMg = 36.9, KdP = 346, KdPEP = 95.7, KdPYR = 2740, KefADP = 0.0283, KefAKG = 0.274, KefATP = 0.000628, KefOAA = 0.796, Keq = 200000, KmAMP = 0.000384, KmATPMg = 0.0549, KmP = 84.4, KmPEP = 20.7, KmPYR = 0.229, Vmax = 0.0163772, W = 10, alpha = 38900
24. MAE: MAL [cell_cytoplasm] + NAD [cell_cytoplasm] => NADH [cell_cytoplasm] + PYR [cell_cytoplasm] + HCO3 [cell_cytoplasm]
   modifiers: ATP [cell_cytoplasm] (lowers the rate), ACCOA [cell_cytoplasm] (lowers the rate), COA [cell_cytoplasm] (raises the rate), MG [cell_cytoplasm] (raises the rate), ASP [cell_cytoplasm] (raises the rate), MN [cell_cytoplasm] (lowers the rate)
   rate = cell * Function_for_MAD(ACCOA, ASP, ATP, COA, KefrACCOA, KefrASP, KefrATP, KefrCOA, KeftACCOA, KeftASP, KeftATP, KeftCOA, KirNAD, KitNAD, KmrMAL, KmrMg, KmrMn, KmrNAD, KmtMAL, KmtMg, KmtMn, KmtNAD, L0, MAL, MG, MN, NAD, Vmax, n)
   with KefrACCOA = 1.83336, KefrASP = 0.362142, KefrATP = 88.9752, KefrCOA = 0.268, KeftACCOA = 0.197, KeftASP = 0.583, KeftATP = 0.26, KeftCOA = 0.268, KirNAD = 0.636457, KitNAD = 0.990398, KmrMAL = 0.212913, KmrMg = 0.191871, KmrMn = 0.272568, KmrNAD = 1.36636, KmtMAL = 0.093, KmtMg = 2.37681, KmtMn = 0.410198, KmtNAD = 0.108, L0 = 19.9, Vmax = 6.64269, n = 4
25. PDH: COA [cell_cytoplasm] + NAD [cell_cytoplasm] + PYR [cell_cytoplasm] <=> ACCOA [cell_cytoplasm] + NADH [cell_cytoplasm] + HCO3 [cell_cytoplasm]
   rate = cell * Function_for_PDH(ACCOA, COA, HCO3, Keq, KmACCOA, KmCOA, KmHCO3, KmNAD, KmNADH, KmPYR, NAD, NADH, PYR, Vmax)
   with Keq = 3138.16, KmACCOA = 10.174, KmCOA = 0.00500461, KmHCO3 = 0.00545112, KmNAD = 0.00999, KmNADH = 6.63512, KmPYR = 2, Vmax = 961.706
26. GLT: ACCOA [cell_cytoplasm] + OAA [cell_cytoplasm] <=> CIT [cell_cytoplasm] + COA [cell_cytoplasm]
   modifiers: ATP [cell_cytoplasm] (lowers the rate), AKG [cell_cytoplasm] (lowers the rate), NADH [cell_cytoplasm] (lowers the rate)
   rate = cell * Function_for_GLT(ACCOA, AKG, ATP, CIT, COA, KdACCOA0, KdcsCIT, KdcsCOA, KdcsOAA, Keq, Ki1AKG, Ki1NADH, Ki2AKG, Ki2NADH, KiATP, KmACCOA0, KmOAA0, KmcsCIT, KmcsCOA, NADH, OAA, Vmax)
   with KdACCOA0 = 0.699309, KdcsCIT = 7.38128, KdcsCOA = 0.00174282, KdcsOAA = 0.154601, Keq = 83067.1, Ki1AKG = 0.0150083, Ki1NADH = 0.000330313, Ki2AKG = 0.256252, Ki2NADH = 0.0504, KiATP = 0.579939, KmACCOA0 = 0.119974, KmOAA0 = 0.00123458, KmcsCIT = 1.15715, KmcsCOA = 9.6344e-05, Vmax = 57.0584
27. ACN_1: CIT [cell_cytoplasm] <=> ACO [cell_cytoplasm]
   modifier: ICIT [cell_cytoplasm] (lowers the rate)
   rate = cell * Function_for_ACN_1(ACO, CIT, ICIT, Keq, KmACO_ACN, KmCIT_ACN, KmICIT_ACN, Vmax)
   with Keq = 0.384503, Vmax = 9.72413
28. ACN_2: ACO [cell_cytoplasm] <=> ICIT [cell_cytoplasm]
   modifier: CIT [cell_cytoplasm] (lowers the rate)
   rate = cell * Function_for_ACN_2(ACO, CIT, ICIT, Keq, KmACO_ACN, KmCIT_ACN, KmICIT_ACN, Vmax)
   with Keq = 3.49183, Vmax = 9.86571
29. ICD: ICIT [cell_cytoplasm] + NADP [cell_cytoplasm] <=> AKG [cell_cytoplasm] + NADPH [cell_cytoplasm] + HCO3 [cell_cytoplasm]
   modifier: icd [cell_cytoplasm] (raises the rate)
   rate = cell * Function_for_ICD(AKG, ICIT, Keq, KmAKG, KmICIT, KmNADP, KmNADPH, NADP, NADPH, icd, kcat)
   with Keq = 28.1631, KmAKG = 0.038038, KmICIT = 0.010989, KmNADP = 0.005994, KmNADPH = 0.000683333, kcat = 2461.97
30. LPD: COA [cell_cytoplasm] + AKG [cell_cytoplasm] + NAD [cell_cytoplasm] => NADH [cell_cytoplasm] + SUCCOA [cell_cytoplasm] + HCO3 [cell_cytoplasm]
   rate = cell * Function_for_LPD(AKG, COA, KdAKG, KmAKG, KmCOA, KmNAD, NAD, Vmax, alpha)
   with KdAKG = 14.9386, KmAKG = 0.020002, KmCOA = 0.0760076, KmNAD = 0.0980098, Vmax = 0.0684413, alpha = 16.4304
31. SK: ADP [cell_cytoplasm] + SUCCOA [cell_cytoplasm] + P [cell_cytoplasm] <=> ATP [cell_cytoplasm] + COA [cell_cytoplasm] + SUC [cell_cytoplasm]
   rate = cell * Function_for_SK(ADP, ATP, COA, Keq, KmADP, KmATP, KmCOA, KmP, KmSUC, KmSUCCOA, P, SUC, SUCCOA, Vmax)
   with Keq = 1.15994, KmADP = 0.00868475, KmATP = 0.102321, KmCOA = 0.255019, KmP = 0.914709, KmSUC = 0.800744, KmSUCCOA = 0.0085, Vmax = 76.8163
32. SDH: FAD [cell_cytoplasm] + SUC [cell_cytoplasm] <=> FUM [cell_cytoplasm] + FADH2 [cell_cytoplasm]
   rate = cell * Function_for_SDH(FUM, KefFUM, KefSUC, Keq, KmFUM, KmQ, KmQH2, KmSUC, FAD, FADH2, SUC, Vmax)
   with KefFUM = 0.067048, KefSUC = 0.0322425, Keq = 2250, KmFUM = 1.36019, KmQ = 0.00160718, KmQH2 = 0.00611663, KmSUC = 0.805727, Vmax = 1.56184
33. FUMA: FUM [cell_cytoplasm] <=> MAL [cell_cytoplasm]
   rate = cell * Function_for_FUMA(FUM, Keq, KmFUM, KmMAL, MAL, Vmax)
   with Keq = 4.99966, KmFUM = 0.6, KmMAL = 0.7, Vmax = 53.3414
34. MQO: MAL [cell_cytoplasm] + Q [cell_cytoplasm] <=> OAA [cell_cytoplasm] + QH2 [cell_cytoplasm]
   rate = cell * Function_for_MQO(Keq, KmMAL, KmOAA, KmQ, KmQH2, MAL, OAA, Q, QH2, Vmax)
   with Keq = 9, KmMAL = 0.435, KmOAA = 75.8036, KmQ = 0.0414, KmQH2 = 8.77942, Vmax = 4.62283
35. MDH: QH2 [cell_cytoplasm] + OAA [cell_cytoplasm] <=> MAL [cell_cytoplasm] + Q [cell_cytoplasm]
   modifiers: NAD [cell_cytoplasm] (lowers the rate), NADH [cell_cytoplasm] (raises the rate)
   rate = cell * Function_for_MDH(Keq, KiNAD, KiNADH, KiOAA, KmMAL, KmNAD, KmNADH, KmOAA, MAL, NAD, NADH, OAA, Vmax)
   with Keq = 100000, KiNAD = 0.0233122, KiNADH = 0.000196981, KiOAA = 2.46446, KmMAL = 0.86, KmNAD = 0.64, KmNADH = 0.003, KmOAA = 0.001, Vmax = 6.11492
36. ACEA: ICIT [cell_cytoplasm] <=> GLX [cell_cytoplasm] + SUC [cell_cytoplasm]
   modifiers: PEP [cell_cytoplasm] (lowers the rate), PGA3 [cell_cytoplasm] (lowers the rate)
   rate = cell * Function_for_ACEA(GLX, ICIT, KdICITsuc, KdPEP, KdPEPglx, KdPEPicit, KdPGA3, KdSUC, Keq, KmGLX, KmICIT, KmSUC, PEP, PGA3, SUC, Vmax)
   with KdICITsuc = 0.00489074, KdPEP = 1.05105, KdPEPglx = 0.0358555, KdPEPicit = 0.164263, KdPGA3 = 0.8, KdSUC = 0.53053, Keq = 8.8088, KmGLX = 0.13013, KmICIT = 0.063063, KmSUC = 0.58941, Vmax = 1.52595
37. ACEB: ACCOA [cell_cytoplasm] + GLX [cell_cytoplasm] <=> COA [cell_cytoplasm] + MAL [cell_cytoplasm]
   rate = cell * Function_for_ACEB(ACCOA, COA, GLX, Keq, KmACCOA, KmCOA, KmGLX, KmMAL, MAL, Vmax)
   with Keq = 230000, KmACCOA = 0.009, KmCOA = 10.5652, KmGLX = 0.021, KmMAL = 15.0572, Vmax = 0.352769
38. ACEK_1: ATP [cell_cytoplasm] + icd [cell_cytoplasm] <=> ADP [cell_cytoplasm] + icdP [cell_cytoplasm]
   rate = cell * Function_for_ACEK_1(ADP, ATP, Keq, icd, icdP, k)
   with Keq = 888, k = 1.25457
39. ACEK_2: icdP [cell_cytoplasm] <=> icd [cell_cytoplasm] + P [cell_cytoplasm]
   rate = cell * Function_for_ACEK_2(Keq, P, icd, icdP, k)
   with Keq = 400, k = 0.0332
40. EDD: PGN [cell_cytoplasm] <=> KDPG [cell_cytoplasm]
   rate = cell * Function_for_EDD(KDPG, Keq, KmKDPG, KmPGN, PGN, Vmax)
   with Keq = 1000, KmKDPG = 0.318316, KmPGN = 0.6, Vmax = 0.111359
41. EDA: KDPG [cell_cytoplasm] <=> GAP [cell_cytoplasm] + PYR [cell_cytoplasm]
   rate = cell * Function_for_EDA(GAP, KDPG, Keq, KmGAP, KmKDPG, KmPYR, PYR, Vmax)
   with Keq = 0.5, KmGAP = 86.678, KmKDPG = 0.06, KmPYR = 10, Vmax = 0.0775241
42. NDHI: NADH [cell_cytoplasm] + Q [cell_cytoplasm] + 4 Hin [cell_cytoplasm] <=> NAD [cell_cytoplasm] + QH2 [cell_cytoplasm] + 4 Hout [cell_periplasm]
   modifiers: Hin [cell_cytoplasm], Hout [cell_periplasm]
   rate = Function_for_NDH1(Vmax, Hin, Hout, NADH, Q, NAD, QH2, KeqNDH)
   with Vmax = 23.0735
43. PNT: NAD [cell_cytoplasm] + NADPH [cell_cytoplasm] <=> NADH [cell_cytoplasm] + NADP [cell_cytoplasm]
   rate = cell * Function_for_PNT(Keq, NAD, NADH, NADP, NADPH, k)
   with Keq = 0.181891, k = 2.49441
44. ADK: AMP [cell_cytoplasm] + ATP [cell_cytoplasm] <=> 2 ADP [cell_cytoplasm]
   rate = cell * Function_for_ADK(ADP, AMP, ATP, Keq, k)
   with Keq = 0.962758, k = 0.242256
45. ATP_SYN: ADP [cell_cytoplasm] + P [cell_cytoplasm] + 4 Hout [cell_periplasm] <=> ATP [cell_cytoplasm] + 4 Hin [cell_cytoplasm]
   modifiers: Hin [cell_cytoplasm], Hout [cell_periplasm]
   rate = Function_for_ATP_SYN(Vmax, Hin, Hout, ADP, P, ATP, Keq)
   with Vmax = 108.733, Keq = 49.8315
46. CYA: ATP [cell_cytoplasm] <=> CAMP [cell_cytoplasm] + 2 P [cell_cytoplasm]
   modifier: eiiaP [cell_cytoplasm] (raises the rate)
   rate = cell * Function_for_CYA(ATP, CAMP, Keq, P, k, eiiaP, KaeiiaP)
   with Keq = 2591.19, k = 0.00414418, KaeiiaP = 0.180981
47. DOS: CAMP [cell_cytoplasm] <=> AMP [cell_cytoplasm]
   rate = cell * Function_for_DOS(AMP, CAMP, Keq, k)
   with Keq = 674.242, k = 0.00828
48. ACK: ACP [cell_cytoplasm] + ADP [cell_cytoplasm] <=> ACE [cell_cytoplasm] + ATP [cell_cytoplasm]
   rate = cell * Function_for_ACK(ACEx, ACP, ADP, ATP, Keq, KmACE, KmACP, KmADP, KmATP, Vmax, cell)
   with Keq = 174, KmACE = 7, KmACP = 0.16, KmADP = 0.5, KmATP = 0.07, Vmax = 7.23
49. ACS: ACE [cell_cytoplasm] + ATP [cell_cytoplasm] + COA [cell_cytoplasm] => ACCOA [cell_cytoplasm] + AMP [cell_cytoplasm] + 2 P [cell_cytoplasm]
   rate = cell * Function_for_ACS(ACEx, ATP, COA, KmACE, KmATP, KmCOA, Vmax, cell)
   with KmACE = 0.07, KmATP = 0.1, KmCOA = 0.01, Vmax = 7.3
50. PTA: ACCOA [cell_cytoplasm] + P [cell_cytoplasm] <=> COA [cell_cytoplasm] + ACP [cell_cytoplasm]
   rate = cell * Function_for_PTA(ACCOA, ACP, COA, Keq, KiACCOA, KiACP, KiCOA, KiP, KmACP, KmP, P, Vmax)
   with Keq = 0.0053952, KiACCOA = 0.2, KiACP = 0.2, KiCOA = 0.029, KiP = 13.54, KmACP = 0.7, KmP = 6.1, Vmax = 2.7
51. PTS_0: ei [cell_cytoplasm] + PEP [cell_cytoplasm] <=> eiP [cell_cytoplasm] + PYR [cell_cytoplasm]
   rate = cell * Function_for_PTS_0(KmPEP, KmPYR, PEP, PYR, ei, eiP, kF, kR)
   with KmPEP = 0.6, KmPYR = 1, kF = 12000, kR = 8000
52. PTS_1: hpr [cell_cytoplasm] + eiP [cell_cytoplasm] <=> hprP [cell_cytoplasm] + ei [cell_cytoplasm]
   rate = cell * (k1 * hpr * eiP - k2 * hprP * ei)
   with k1 = 200000, k2 = 8000
53. PTS_2: eiia [cell_cytoplasm] + hprP [cell_cytoplasm] <=> eiiaP [cell_cytoplasm] + hpr [cell_cytoplasm]
   rate = cell * (k1 * eiia * hprP - k2 * eiiaP * hpr)
   with k1 = 61000, k2 = 47000
54. PTS_3: eiicb [cell_cytoplasm] + eiiaP [cell_cytoplasm] <=> eiicbP [cell_cytoplasm] + eiia [cell_cytoplasm]
   rate = cell * (k1 * eiicb * eiiaP - k2 * eiicbP * eiia)
   with k1 = 11000, k2 = 4000
55. PTS_4: GLCp [cell_periplasm] + eiicbP [cell_cytoplasm] <=> G6P [cell_cytoplasm] + eiicb [cell_cytoplasm]
   rate = Function_for_PTS_4(G6P, GLCp, KmG6P, KmGLC, cell, eiicb, eiicbP, kF, kR)
   with KmG6P = 2125.91, KmGLC = 0.02, kF = 4000, kR = 1e-05
56. _GLY_FEED: (nothing) => GLYx [extracellular]
   rate = extracellular * Function_for_GLC_FEED(FEED, cell, extracellular)
57. CYTBO: 2 QH2 [cell_cytoplasm] + 8 Hin [cell_cytoplasm] + O2 [cell_cytoplasm] <=> 2 Q [cell_cytoplasm] + 8 Hout [cell_periplasm] + 2 H2O [cell_cytoplasm]
   modifiers: Hin [cell_cytoplasm], Hout [cell_periplasm]
   rate = Function_for_CYTBO(Vmax, Hin, Hout, Keq, O2, QH2, Q)
   with Vmax = 8.54045, Keq = 12.067
58. SQR: FADH2 [cell_cytoplasm] + Q [cell_cytoplasm] <=> FAD [cell_cytoplasm] + QH2 [cell_cytoplasm]
   rate = cell * Function_for_SQR(FADH2, Q, FAD, QH2, Keq, Vmax)
   with Keq = 0.94033, Vmax = 3.41617
59. NDHII: NADH [cell_cytoplasm] + Q [cell_cytoplasm] <=> NAD [cell_cytoplasm] + QH2 [cell_cytoplasm]
   rate = cell * Function_for_NDH2(Vmax, NADH, Q, NAD, QH2, KeqNDH)
   with Vmax = 30.8306
60. GROWTH: 116 G6P [cell_cytoplasm] + 204 E4P [cell_cytoplasm] + 845 PGA3 [cell_cytoplasm] + 1010 OAA [cell_cytoplasm] + 610 AKG [cell_cytoplasm] + 1601 PYR [cell_cytoplasm] + 507 R5P [cell_cytoplasm] + 293 PEP [cell_cytoplasm] + 73 GAP [cell_cytoplasm] + 40 F6P [cell_cytoplasm] + 10169 NADPH [cell_cytoplasm] + 2118 ACCOA [cell_cytoplasm] + 2004 NAD [cell_cytoplasm] + 30508 ATP [cell_cytoplasm] => 10169 NADP [cell_cytoplasm] + 2118 COA [cell_cytoplasm] + 2004 NADH [cell_cytoplasm] + 30508 ADP [cell_cytoplasm] + 30508 P [cell_cytoplasm]
   rate = cell * Function_for_GROWTH(Vmax, G6P, E4P, PGA3, OAA, AKG, PYR, R5P, PEP, GAP, F6P, NADPH, ACCOA, NAD, ATP, KmG6P, KmE4P, KmPGA3, KmOAA, KmAKG, KmPYR, KmR5P, KmPEP, KmGAP, KmF6P, KmNADPH, KmACCOA, KmNAD, KmATP)
   with Vmax = 9.74137, KmG6P = 1.20911, KmE4P = 1.63298, KmPGA3 = 0.0764619, KmOAA = 0.0248351, KmAKG = 5.11989, KmPYR = 0.00463904, KmR5P = 0.021234, KmPEP = 0.457734, KmGAP = 0.024854, KmF6P = 0.366423, KmNADPH = 3.59774, KmACCOA = 0.0494404, KmNAD = 2.82239, KmATP = 0.0468266

This is Oliveira2020 - E. coli Extended Central Carbon Metabolism from Glycerol (BioModels MODEL2010160002).



The kinetic model of E. coli central carbon metabolism developed by Millard et al. 2016 was extended to include the production Glycerol, Malonyl-CoA, and Beta-Alanine. This model was then used as a base to insert three independent heterologous pathways for 3-hydroxypropionate and acrylic acid production. (part 1 of 2)